Proposed mechanism of the Co(II) porphyrin-catalyzed route to o-amino-azobenzenes via o-amino-azides
PMC6102545
